RPS6KA4 (Homo sapiens): relations recorded in Comparative Toxicogenomics Database
Pathway Commons computed the links between genes from records about chemicals. Many just mean that two genes share a chemical or a treatment in the cited papers.

RPS6KA4 has its expression controlled by INS [PMID 28628672].
RPS6KA4 is affected by 2-palmitoylglycerol [PMID 37199045]; 3-isobutyl-1-methyl-7H-xanthine [PMID 28628672]; 4,4'-sulfonyldiphenol [PMID 28628672, 31601247]; Arsenic Trioxide [PMID 29633893]; Copper [PMID 30911355]; FR900359 [PMID 37730182]; N(alpha)-methyl-L-tryptophan [PMID 31054353]; acrylamide [PMID 32763439]; all-trans-retinoic acid [PMID 16604517, 33167477]; aristolochic acid A [PMID 33212167]; bis(2-ethylhexyl) phthalate [PMID 31163220]; caffeine [PMID 35688186]; chelator [PMID 30911355]; cobalt dichloride [PMID 19320972]; coumarin [PMID 35688186]; dexamethasone [PMID 28628672]; doxorubicin [PMID 29803840]; indometacin [PMID 28628672]; iron dichloride [PMID 35984750]; nickel atom [PMID 24768652, 25583101]; obeticholic acid [PMID 27939613]; ozone [PMID 35430440]; silicon dioxide [PMID 25895662]; sodium arsenite [PMID 34032870]; sunitinib [PMID 31533062].
RPS6KA4 is affected by temozolomide [PMID 31758290]; valproic acid [PMID 29154799].